tcam (cpd11459) in ModelSEED biochemistry

formula C420H692N30O391P30, charge -30, mass 13338.0

Synonyms: minor teichoic acid (acetylgalactosamine glucose; minor teichoic acid (acetylgalactosamine glucose phosphate, n=30)

BiGG tcam

Formed in:
- 30 H2O + 30 UDP-glucose + 30 UDP-N-acetyl-D-galactosamine <=> 30 UDP + 60 H+ + 30 UMP + tcam (rxn05263)
- H2O + 30 UDP-glucose + 30 UDP-N-acetyl-D-galactosamine <=> 30 UDP + 60 H+ + 30 UMP + tcam (rxn10197)
Consumed in:
- 0.0145 tcam + 0.453 Peptidoglycan polymer (n subunits) + 0.016 glycerol teichoic acid (n=45), linked, unsubstituted + 0.0112 glycerol teichoic acid (n=45), linked, D-ala substituted + 0.00808 glycerol teichoic acid (n=45), linked, glucose substituted <=> Cell wall of B. subtilis + 0.48828 Peptidoglycan polymer (n-1 subunits) (rxn10198)
- 1.25e-05 tcam + 0.000168 Peptidoglycan polymer (n subunits) + 1.99e-05 glycerol teichoic acid (n=45), linked, unsubstituted + 1.44e-05 glycerol teichoic acid (n=45), linked, D-ala substituted + 1.07e-05 glycerol teichoic acid (n=45), linked, glucose substituted + 0.167 Lipoteichoic acid content <=> 0.000213 Peptidoglycan polymer (n-1 subunits) + Gram positive cell wall (rxn11923)